# Eumycetoma
KEGG disease H02385
Category: Fungal infectious disease

Mycetoma is an infectious disease of skin and subcutaneous tissue. It can be caused by either bacteria (actinomycetoma) or fungi (eumycetoma). It is endemic in tropical and subtropical regions. Madurella mycetomatis, Madurella grisae, and Scedosporium apiospermum are the most common causative agents. The primary niche of these microorganisms is suggested to be the soil. The infection is thought to start subcutaneously after traumatic inoculation of these microorganisms.

Pathogens
- Madurella mycetomatis
- Madurella grisae
- Scedosporium apiospermum

Classification
- Human diseases in ICD-11 classification > 01 Certain infectious or parasitic diseases > Mycoses > 1F29  Eumycetoma
- Genome-based classification of infectious diseases > Fungal infections (mycosis) > Infections caused by ascomycetes

Cross-references
- ICD-11: 1F29
- MeSH: D008271

References
- Zijlstra EE et al. Mycetoma: a unique neglected tropical disease. Lancet Infect Dis 16:100-112 (2016) doi:10.1016/S1473-3099(15)00359-X
- Estrada R et al. Eumycetoma. Clin Dermatol 30:389-96 (2012) doi:10.1016/j.clindermatol.2011.09.009
- Ahmed AO et al. Mycetoma caused by Madurella mycetomatis: a neglected infectious burden. Lancet Infect Dis 4:566-74 (2004) doi:10.1016/S1473-3099(04)01131-4
